Organism: Sanguibacter keddieii (strain ATCC 51767 / DSM 10542 / NCFB 3025 / ST-74)

Member: Proteasome-associated ATPase, gene arc (Sked_20900), UniProt D1BHU2
  Function: ATPase which is responsible for recognizing, binding, unfolding and translocation of pupylated proteins into the bacterial 20S proteasome core particle. May be essential for opening the gate of the 20S proteasome via an interaction with its C-terminus, thereby allowing substrate entry and access to the site of proteolysis. Thus, the C-termini of the proteasomal ATPase may function like a 'key in a lock' to induce gate opening and therefore regulate proteolysis.
  Evidence for the pathway: by sequence model
Member: Pup--protein ligase, gene pafA (Sked_20850), UniProt D1BHT7, EC 6.3.1.19
  ATP + [prokaryotic ubiquitin-like protein]-L-glutamate + [protein]-L-lysine = ADP + phosphate + N(6)-([prokaryotic ubiquitin-like protein]-gamma-L-glutamyl)-[protein]-L-lysine.
  Evidence for the pathway: by sequence model
Member: Proteasome subunit alpha, gene prcA (Sked_20860), UniProt D1BHT8
  Regulation: The formation of the proteasomal ATPase ARC-20S proteasome complex, likely via the docking of the C-termini of ARC into the intersubunit pockets in the alpha-rings, may trigger opening of the gate for substrate entry. Interconversion between the open-gate and close-gate conformations leads to a dynamic regulation of the 20S proteasome proteolysis activity.
  Location: Cytoplasm
  Function: Component of the proteasome core, a large protease complex with broad specificity involved in protein degradation.
  Evidence for the pathway: by sequence model
Member: Proteasome subunit beta, gene prcB (Sked_20870), UniProt D1BHT9, EC 3.4.25.1
  Cleavage of peptide bonds with very broad specificity.
  Regulation: The formation of the proteasomal ATPase ARC-20S proteasome complex, likely via the docking of the C-termini of ARC into the intersubunit pockets in the alpha-rings, may trigger opening of the gate for substrate entry. Interconversion between the open-gate and close-gate conformations leads to a dynamic regulation of the 20S proteasome proteolysis activity.
  Location: Cytoplasm
  Function: Component of the proteasome core, a large protease complex with broad specificity involved in protein degradation.
  Evidence for the pathway: by sequence model

Pathway: proteasomal Pup-dependent pathway (protein degradation) in Sanguibacter keddieii (strain ATCC 51767 / DSM 10542 / NCFB 3025 / ST-74).
